AGN 193109
organism not stated, Comparative Toxicogenomics Database, MeSH C096920

Interactions in context:
- AGN 193109 binds to and results in decreased activity of RARA protein (PMID 16982809)
